Reaction: NADP+ + 3-(4-Hydroxyphenyl)lactate <-> H+ + NADPH + 3-(4-Hydroxyphenyl)pyruvate (SABIO-RK)